A glycan

Properties:
Mass: 2241.1
Composition: (Gal)3 (GlcNAc)4 (LFuc)1 (Man)3 (Neu5Ac)1

The glycan described above: (Gal)3 (GlcNAc)4 (LFuc)1 (Man)3 (Neu5Ac)1
KEGG glycan G03882
